L-cystine = S-sulfanyl-L-cysteine + 2-aminoprop-2-enoate
Rhea reaction RHEA:52040

Left side:
- L-cystine [L-cystine zwitterion]: CHEBI:35491; formula C6H12N2O4S2, charge 0; SMILES [NH3+][C@@H](CSSC[C@H]([NH3+])C(=O)[O-])C(=O)[O-]
Right side:
- S-sulfanyl-L-cysteine [3-disulfanyl-L-alanine zwitterion]: CHEBI:58591; formula C3H7NO2S2, charge 0; SMILES [NH3+][C@@H](CSS)C(=O)[O-]
- 2-aminoprop-2-enoate [2-ammonioprop-2-enoate]: CHEBI:76565; formula C3H5NO2, charge 0; SMILES C=C([NH3+])C(=O)[O-]
Reaction SMILES (left to right): [NH3+][C@@H](CSSC[C@H]([NH3+])C(=O)[O-])C(=O)[O-]>>[NH3+][C@@H](CSS)C(=O)[O-].C=C([NH3+])C(=O)[O-]
Status: approved, chemically balanced.
Cross-references: MetaCyc RXN-15128
Comment: RHEA:52040 part of RHEA:24927

Literature: PMID:27396740, PMID:12525491
